A KEGG ortholog group

## Functional classification
KEGG Orthology (KO) > Not Included in Pathway or Brite > Unclassified: genetic information processing > Viral proteins

The ortholog described above: Iridoviridae putative NTPase/helicase-like protein
KEGG ortholog K26887
